MNXR195655: D-glycerate:NADP+ oxidoreductase (carboxylating)

Reaction: (R)-glycerate (MNXM1136254) + CO2 (MNXM13) + NADP(+) (MNXM5) = 2-hydroxy-3-oxosuccinate (MNXM1369023) + 2 H(+) (MNXM1) + NADPH (MNXM738702)
Mass and charge balanced.
EC numbers: 1.1.1.92 (oxaloglycolate reductase (decarboxylating))

The same reaction in each source database:
- KEGG R01750 (D-glycerate:NADP+ oxidoreductase (carboxylating)): D-Glycerate + NADP+ + CO2 <=> 2-Hydroxy-3-oxosuccinate + NADPH + H+
- Rhea 13157: (R)-glycerate + CO2 + NADP(+) = 2-hydroxy-3-oxosuccinate + NADPH + 2 H(+)
